PC00061 (cpd29444) in ModelSEED biochemistry

Consumed in:
- D-fructose-1-phosphate + PC00061 <=> CPLX-127 (rxn28126)
- beta-D-Fructose 1,6-bisphosphate + PC00061 <=> CPLX-128 (rxn28127)